DNA methylation patterns as noninvasive biomarkers and targets of epigenetic therapies in colorectal cancer
DNA methylation patterns as noninvasive biomarkers and targets of epigenetic therapies in colorectal cancer. Yutaka Hashimoto, et al. Epigenomics. 2016 May;8(5):685-703. PMC4928499, F4

DNMT proteins regulate cytosine methylation. DNMT3A/B are important regulators of de novo methylation. TET proteins demethylate DNA by converting 5-mC into 5-hmC, 5-fC, and 5-caC through a pathway of three consecutive oxidation reactions. Subsequently, 5-fC and 5-caC are recognized by TDG which activates the base excision repair pathway.5-caC: 5-carboxylcytosine; 5-fC: 5-formylcytosine; SAH: S-adenosylhomocysteine; SAM: S-adenosylmethionine; TDG: Thymine-DNA glycosylase.
